gtdc1 (ZFIN:ZDB-GENE-050417-8)
Organism: Danio rerio
Type: Gene Ontology causal activity model

Annotated activities:
- qtman acts causally upstream of or within central nervous system development [mutant phenotype: PMID 28365779]
Other statements:
- qtman has no recorded location [no data found: GO_REF:0000015]